Possible Homo sapiens genes, matched automatically to the figure's text: TFAM, IGF1, MTOR, PDK4, PFKFB2, GPI
Possible Mus musculus genes, matched automatically to the figure's text: Nfe2l1, Tfam, tor, Mtor, Pdk4, Pfkfb2

Caption: The scheme of major mechanisms of exercise-promoted metabolic remodeling in the heart summarized in this review. Exercise can improve cardiac mitochondrial biogenesis through the eNOS signaling pathway that promotes mitochondrial DNA (mtDNA) content, peroxisome proliferator-activated receptor γ coactivator 1α (PGC-1α), nuclear respiratory factor 1 (NRF-1), and mitochondrial transcription factor A (TFAM). Exercise can also upregulate the phosphorylation level of sucrose non-fermenting AMPK-related kinase (SNARK), enhancing glucose uptake and utilization. Besides, exercise stimulates circulating insulin-like growth factor (IGF-1) and insulin that increase overall glucose transport and uptake and also upregulates serine phosphorylation of 6-phosphofructo-2-kinase/fructose-2,6-biphosphatase 2 (PFKFB2) that boost glycolysis in the heart. In addition, exercise augments the activation of the mammalian target of rapamycin (mTOR) and reduces the activity of glucose 6-phosphate isomerase (GPI). Systemically, exercise can stimulate peripheral fatty acid mobilization from adipose tissue, and increased palmitoleic acid (C16:1n7) stimulates Akt phosphorylation that mediates metabolic remodeling in the heart.
Paper: New Insights Into Energy Substrate Utilization and Metabolic Remodeling in Cardiac Physiological Adaption. Xiaomeng Shi, et al. Front Physiol. 2022;13:831829. PMC8914108, F1
Pathway figure: New Insights Into Energy Substrate Utilization and Metabolic Remodeling in Cardiac Physiological Adaption
